Organism: Homo sapiens
Source: HTRIdb
Content: experimentally verified transcription factor binding to human genes, grouped by technique and paper

Electrophoretic Mobility Shift Assay, PMID 15262183 (1):
ABCA1

Transcription factor: ZNF202 (zinc finger protein 202)
